Text mining of the figure suggests these Homo sapiens genes: GIP, MAL, CIT

Caption: Metabolic flux distribution through branching areas of the central metabolism of MG1655 and ECOM4LA cell lines. Mean metabolic flux distribution data acquired from WT and ECOM4LA strains grown in triplicate are presented here. (A) Overall metabolic map of central metabolism, with branching areas of metabolism boxed. The corresponding gene expression data are presented in Fig. . (B) Relative input to glycolysis (F6P) from glucose-6-phosphate (G6P) versus input to the pentose phosphate pathway in each strain (based on [U-13C]glucose labeling data). (C) Relative input to oxaloacetate (OA) from α-ketoglutarate (αKG) in the TCA cycle or from PEP via PEP carboxylase. Also shown, in red, is the fraction of OA formed from PEP that recycled through fumarate (FUM) in each strain.
Paper: Deletion of Genes Encoding Cytochrome Oxidases and Quinol Monooxygenase Blocks the Aerobic-Anaerobic Shift in Escherichia coli K-12 MG1655   . Vasiliy A. Portnoy, et al. Appl Environ Microbiol. 2010 Oct;76(19):6529-6540. PMC2950451, F3
Pathway figure: Metabolic flux distribution through branching areas of the central metabolism of MG1655 and ECOM4LA cell lines
